Regulator: BST1
Type: protein
Organism: Homo sapiens
Identifier: Q10588
Protein name: ADP-ribosyl cyclase/cyclic ADP-ribose hydrolase 2

Targets:
BST1 up-regulates the quantity of cyclic ADP-ribose (small molecule) by chemical modification. PMID 18626062
BST1 up-regulates the quantity of nicotinic acid-adenine dinucleotide phosphate (small molecule) by chemical modification. PMID 18626062
BST1 down-regulates the quantity of NAD(+) (small molecule) by chemical modification. PMID 18626062
BST1 down-regulates the quantity of NADP(+) (small molecule) by chemical modification. PMID 18626062